Reaction: H+ + NADPH + O2 + Linoleate <-> H2O + NADP+ + Hydroxylated linoleate (SABIO-RK)

Bacillus cereus: unspecific monooxygenase (EC 1.14.14.1), CYP102A5 (Q81BF4). Source: Cloning, expression and characterization of a fast self-sufficient P450: CYP102A5 from Bacillus cereus (PMID 17945181).
  Linoleate + NADPH + O2 + H+ => H2O + Hydroxylated linoleate + NADP+; rate law Hill Cooperativity; recombinant; 22 °C; kcat 112.2 ± 0.8333 s^-1, concentration(unknown compound) 2e-08 M, S_half(Linoleate) 3.16e-05 ± 4e-07 M, concentration(NADPH) 0.00025 M, Hill coefficient(Linoleate) 2.8, concentration(Linoleate) 0.0001 to 0.00025 M
Bacillus licheniformis: unspecific monooxygenase (EC 1.14.14.1), cypE (Q65GU6). Source: Cloning, expression and characterisation of CYP102A7, a self-sufficient P450 monooxygenase from Bacillus licheniformis (PMID 18483737).
  H+ + NADPH + O2 + Linoleate => H2O + NADP+ + Hydroxylated linoleate; rate law Michaelis-Menten; recombinant; pH 7.5; Km(Linoleate) 5.51e-05 ± 4.4e-06 M, Kd(Linoleate) 1e-06 ± 1e-07 M, kcat 29.33 ± 1.833 s^-1, concentration(unknown compound) 5e-08 to 1.5e-06 M, concentration(Linoleate) 0 to 0.0003 M, concentration(NADPH) 0.00015 M
Bacillus megaterium: unspecific monooxygenase (EC 1.14.14.1), cyp102A1 (P14779). Source: Cloning, expression and characterization of a fast self-sufficient P450: CYP102A5 from Bacillus cereus (PMID 17945181).
  O2 + H+ + NADPH + Linoleate => Hydroxylated linoleate + H2O + NADP+; 22 °C; kcat 68.35 ± 6.833 s^-1, concentration(Linoleate) 0.0001 to 0.00025 M, concentration(NADPH) 0.00025 M, concentration(unknown compound) 2e-08 M
Bacillus subtilis: unspecific monooxygenase (EC 1.14.14.1), cypB (O08336). Source: Expression, purification, and characterization of Bacillus subtilis cytochromes P450 CYP102A2 and CYP102A3: flavocytochrome homologues of P450 BM3 from Bacillus megaterium (PMID 15122913).
  O2 + NADPH + H+ + Linoleate => H2O + Hydroxylated linoleate + NADP+; rate law Hill Cooperativity; recombinant; pH 7.4, 30 °C; Kd(Linoleate) 2.58e-05 ± 3.4e-06 M, concentration(Linoleate) 0 to 0.001 M, concentration(NADPH) 0.0002 M, S_half(Linoleate) 4.32e-05 ± 2.1e-06 M, kcat 18.5 ± 1 s^-1, concentration(unknown compound) 1e-08 to 1e-07 M
Bacillus subtilis: unspecific monooxygenase (EC 1.14.14.1), cypD (O08394). Source: Expression, purification, and characterization of Bacillus subtilis cytochromes P450 CYP102A2 and CYP102A3: flavocytochrome homologues of P450 BM3 from Bacillus megaterium (PMID 15122913).
  O2 + NADPH + H+ + Linoleate => NADP+ + H2O + Hydroxylated linoleate; rate law Hill Cooperativity; recombinant; pH 7.4, 30 °C; concentration(Linoleate) 0 to 0.001 M, S_half(Linoleate) 5.02e-05 ± 4.1e-06 M, concentration(unknown compound) 1e-08 to 1e-07 M, Kd(Linoleate) 4.42e-05 ± 1.5e-06 M, concentration(NADPH) 0.0002 M, kcat 87.17 ± 6.917 s^-1
Bacillus subtilis: unspecific monooxygenase (EC 1.14.14.1), cypD (O08394). Source: Cloning, expression and characterization of a fast self-sufficient P450: CYP102A5 from Bacillus cereus (PMID 17945181).
  O2 + NADPH + H+ + Linoleate => H2O + Hydroxylated linoleate + NADP+; 22 °C; concentration(NADPH) 0.00025 M, kcat 78.33 ± 5 s^-1, concentration(unknown compound) 2e-08 M, concentration(Linoleate) 0.0001 to 0.00025 M